Resistance to poly (ADP-ribose) polymerase inhibitors (PARPi)
New Perspectives for Resistance to PARP Inhibitors in Triple-Negative Breast Cancer. Ye Han, et al. Front Oncol. 2020;10:578095. PMC7724080, F2

Mechanisms of resistance to poly (ADP-ribose) polymerase inhibitors (PARPi). (A) MDR1 is formed to excrete PARPi actively out of the cells to weaken the efficiency of PARPi. (B) Loss of PARG induces hyper-PARylation of damaged chromatin and cell death. (C) Hypermethylation of BRCA1/2 genes in the promoter region turns on the function of BRCA1/2 to restore the homologous recombination (HR) pathway. (D) Removal of the stalling complex restores the HR pathway and induces PARPi resistance. The restoration of fork stability is a DNA damage response (DDR). ATM or ATR kinase is recruited by the stalled replication fork in response to DNA double strand breaks. By phosphorylating DNA damage sensor complexes such as MRE11, MUS81, NBS, RAD50, Exo1, and CtIP, the replication fork is restored by end resection through RPA prolongation. Subsequently, downstream genes including Chk1, BRCA1, and 53BP are phosphorylated, and chromosomal stability is restored to activate the HR pathway.

Candidate Homo sapiens genes, from OCR of the figure and alias matching: PARG, BRCA1, SHLD1, SHLD2, SHLD3, RIF1, ATM, ATR, RAD50, MRE11, EXO1, MUS81, SLFN11, PALB2, BRCA2
